N-(hexadecanoyl)-sphing-4-enine-1-phosphate (cpd40341) in ModelSEED biochemistry

formula C34H66NO6P, charge -2; SMILES CCCCCCCCCCCCC/C=C/[C@@H](O)[C@H](COP(=O)([O-])[O-])NC(=O)CCCCCCCCCCCCCCC; InChIKey UNRULDRRONAKLU-TURZORIXSA-L

Synonyms: (2S,3R,4E)-2-(hexadecanoylamino)-3-hydroxyoctadec-4-en-1-yl phosphate; CerP(d18:1/16:0); N-(hexadecanoyl)sphing-4-enine-1-phosphate; N-hexadecanoylsphing-4-enine-1-phosphate; N-palmitoylsphing-4-enine-1-phosphate(2-); N-palmitoylsphingosine 1-phosphate(2-)

ChEBI 72963

Formed in:
- N-(hexadecanoyl)-sphing-4-enine-1-phosphate [inside] <=> N-(hexadecanoyl)-sphing-4-enine-1-phosphate [outside] (rxn52138)
- ATP + sphing-4-enine-16-ceramide <=> ADP + H+ + N-(hexadecanoyl)-sphing-4-enine-1-phosphate (rxn52260)